SynGO synapse annotation of Rgs7bp
Organism: Mus musculus
Type: Gene Ontology causal activity model
Rationale: Fig.1: "RGS7 and R7BP modulate GABABR-GIRK signaling in cultured hippocampal neurons" Fig.2: "Timing and sensitivity of GABABR-GIRK signaling is differentially controlled by RGS7 and R7BP" Fig.3: "Changing the ratio of Gβγ to an effector affects response deactivation lag in a reconstituted system" [Fig.4: "Change in subcellular localization of RGS7 in the hippocampus of the R7bp-/- mice"] Fig.5: "Altered intrinsic excitability and excitatory transmission in CA1 hippocampal neurons from Rgs7-/- mice" Fig.6: "RGS7 ablation disrupts hippocampal synaptic plasticity" [Fig.7: "RGS ablation affects hippocampal-dependent learning and memory"] Summary: - RGS7 and R7BP modulate the activity of GABABR and regulate its signaling via G-proteins to the G-protein activated ion channel GRIK. This in turn influences the postsynaptic excytability and ultimately influences LTP induction. The site of action for RGS7 and R7BP is postsynaptic as concluded by the authors: "There were no significant differences in either amplitudes or frequencies of sEPSC events between Rgs7-/- and wild-type neurons (Figure 5F-G). These observations indicate that excitatory input into CA1 pyramidal neurons is unchanged by elimination of RGS7 and suggest that the observed decrease in neuronal excitability is caused by changes in the intrinsic membrane properties of CA1 neurons, likely stemming from enhanced activity of the postsynaptic GIRK channel." - The mechanism by which RGS7 and R7BP reglate the activity is via the clearance of active G-proteins that were produced by the activated GABABR.. Experimental description: - "The generation of Rgs6-/- (Posokhova et al., 2010), Rgs7-/- (Cao et al., 2012), R7bp-/- (Anderson et al., 2007) mice were described earlier. "

Annotated activities:
1. activity of Rgs7bp [cell-based assay, knockout, patch-clamp recording: PMID 24755289]
   part of: regulation of postsynaptic membrane potential (occurs in glutamatergic synapse (part of hippocampal formation)) [PMID 24755289]

Gene products: Rgs7bp